Pathway: glucocorticoid biosynthesis
Organism: Sus scrofa (Pig)

Class: Steroid biosynthesis

Member: Cytochrome P450 11B1, mitochondrial, gene CYP11B1, UniProt Q29552, EC 1.14.15.4, 1.14.15.5
  a steroid + 2 reduced [adrenodoxin] + O2 + 2 H(+) => an 11beta-hydroxysteroid + 2 oxidized [adrenodoxin] + H2O [RHEA:15629]
  11-deoxycortisol + 2 reduced [adrenodoxin] + O2 + 2 H(+) => cortisol + 2 oxidized [adrenodoxin] + H2O [RHEA:46100]
  21-hydroxyprogesterone + 2 reduced [adrenodoxin] + O2 + 2 H(+) => corticosterone + 2 oxidized [adrenodoxin] + H2O [RHEA:46104]
  corticosterone + 2 reduced [adrenodoxin] + O2 + 2 H(+) => 18-hydroxycorticosterone + 2 oxidized [adrenodoxin] + H2O [RHEA:11872]
  18-hydroxycorticosterone + 2 reduced [adrenodoxin] + O2 + 2 H(+) => aldosterone + 2 oxidized [adrenodoxin] + 2 H2O [RHEA:50792]
  21-hydroxyprogesterone + 2 reduced [adrenodoxin] + O2 + 2 H(+) => 19-hydroxy-11-deoxycorticosterone + 2 oxidized [adrenodoxin] + H2O [RHEA:76155]
  19-hydroxy-11-deoxycorticosterone + 2 reduced [adrenodoxin] + O2 + 2 H(+) => 19-oxo-11-deoxycorticosterone + 2 oxidized [adrenodoxin] + 2 H2O [RHEA:76439]
  Cofactors: heme
  Location: Mitochondrion inner membrane; Peripheral membrane protein
  Function: A cytochrome P450 monooxygenase that catalyzes the biosynthesis of aldosterone and other adrenal corticoids. Differing from other species (such as human, rat and mice), it is able to catalyze three sequential oxidative reactions of 11-deoxycorticosterone (21-hydroxyprogesterone), namely 11-beta hydroxylation, followed by two successive oxidations at C18 yielding 18-hydroxy and then 18-oxo intermediates, and ending with the formation of aldosterone. Steroid 11beta, 18- and 19-hydroxylase. Mechanistically, uses molecular oxygen inserting one oxygen atom into a substrate and reducing the second into a water molecule. Two electrons are provided by NADPH via a two-protein mitochondrial transfer system comprising flavoprotein FDXR (adrenodoxin/ferredoxin reductase) and nonheme iron-sulfur protein FDX1 or FDX2 (adrenodoxin/ferredoxin).
  Evidence for the pathway: by similarity
Member: Steroid 17-alpha-hydroxylase/17,20 lyase, gene CYP17A1, UniProt P19100, EC 1.14.14.19, 1.14.14.32
  a C21-steroid + reduced [NADPH--hemoprotein reductase] + O2 => a 17alpha-hydroxy-C21-steroid + oxidized [NADPH--hemoprotein reductase] + H2O + H(+) [RHEA:65760]
  progesterone + reduced [NADPH--hemoprotein reductase] + O2 => 17alpha-hydroxyprogesterone + oxidized [NADPH--hemoprotein reductase] + H2O + H(+) [RHEA:46308]
  pregnenolone + reduced [NADPH--hemoprotein reductase] + O2 => 17alpha-hydroxypregnenolone + oxidized [NADPH--hemoprotein reductase] + H2O + H(+) [RHEA:50236]
  17alpha-hydroxyprogesterone + reduced [NADPH--hemoprotein reductase] + O2 => androst-4-ene-3,17-dione + acetate + oxidized [NADPH--hemoprotein reductase] + H2O + 2 H(+) [RHEA:14753]
  17alpha-hydroxyprogesterone + reduced [NADPH--hemoprotein reductase] + O2 => 16alpha,17alpha-dihydroxyprogesterone + oxidized [NADPH--hemoprotein reductase] + H2O + H(+) [RHEA:53216]
  16alpha,17alpha-dihydroxyprogesterone + reduced [NADPH--hemoprotein reductase] + O2 => 6beta,16alpha,17alpha-trihydroxyprogesterone + oxidized [NADPH--hemoprotein reductase] + H2O + H(+) [RHEA:53220]
  17alpha-hydroxypregnenolone + reduced [NADPH--hemoprotein reductase] + O2 => 3beta-hydroxyandrost-5-en-17-one + acetate + oxidized [NADPH--hemoprotein reductase] + H2O + 2 H(+) [RHEA:50244]
  16alpha,17alpha-dihydroxypregnenolone + reduced [NADPH--hemoprotein reductase] + O2 => 3beta,16alpha-dihydroxy-androst-5-en-17-one + acetate + oxidized [NADPH--hemoprotein reductase] + H2O + 2 H(+) [RHEA:53224]
  3beta-hydroxyandrost-5-en-17-one + reduced [NADPH--hemoprotein reductase] + O2 => 3beta,16alpha-dihydroxy-androst-5-en-17-one + oxidized [NADPH--hemoprotein reductase] + H2O + H(+) [RHEA:47220]
  androst-4-ene-3,17-dione + reduced [NADPH--hemoprotein reductase] + O2 => 16alpha-hydroxyandrost-4-ene-3,17-dione + oxidized [NADPH--hemoprotein reductase] + H2O + H(+) [RHEA:53228]
  Cofactors: heme
  Regulation: Regulated predominantly by intracellular cAMP levels. The 17,20-lyase activity is stimulated by cytochrome b5, which acts as an allosteric effector increasing the Vmax of the lyase activity.
  Location: Endoplasmic reticulum membrane. Microsome membrane
  Evidence for the pathway: by similarity
